Pathway figure: Heterogeneity of the dermal fibroblast population
Paper: Fibroblasts in Diabetic Foot Ulcers. Francesca A. Voza, et al. Int J Mol Sci. 2024 Feb;25(4). PMC10889208, F1
Candidate Homo sapiens genes, from OCR of the figure and alias matching: APCS, PDGFRA, LRIG1, FGF7, ITGA8, FBN1

Caption: Heterogeneity of the dermal fibroblast population. Mouse dermal fibroblasts exhibit variations on the cellular and molecular levels based on their distribution in the dermis. The two main subpopulations are (a) papillary fibroblasts in the most superficial layer of the dermis and (b) reticular fibroblasts in the deeper layer of the dermis. These fibroblasts respond to different signaling pathways (simplified in figure) such as Wnt and Notch pathways in the papillary fibroblasts vs. TGF-β pathway in the reticular fibroblasts. They are characterized by differences in their phenotype with distinct morphology, surface markers expression, genetic signature, and epigenetic modifications. Similar markers were also characterized in the human papillary and reticular fibroblast populations. APC: Adenomatous Polyposis Coli; APCs: Antigen Presenting Cells; CSL: C-promoter binding factor 1 (CBF1), suppressor of hairless (Su(H)), lin-12 and glp1 (Lag1); Co-A: Co-enzyme -A; Col1A1: Collagen type I alpha 1; DLK1: Delta-like non-canonical Notch ligand 1; Fbn1: Fibrillin 1; Fgf-7: Fibroblast Growth Factor -7; FSP1: Fibroblast-specific protein 1; GSK: Glycogen synthase kinase; Itga8: Alpha-8 integrin; LRIG1: Leucine-rich repeats and immunoglobulin-like domains 1; MEK: Mitogen-activated extracellular signal-regulated kinase; NOS: Nitric oxide synthase; TCF/LEF: T-cell factor/lymphoid enhancer factor; TGF-β: Transforming Growth Factor-β; Wnt: Wingless-related integration site
